Eicosanoid metabolism via cyclooxygenases (COX)
Homo sapiens pathway, WikiPathways WP4719
This pathway was inferred from Mus musculus pathway [WP4347_106328.gpml] with a 87.0% conversion rate.
Classified as: inflammatory response pathway; eicosanoid biosynthetic pathway; arachidonic acid metabolic pathway; cyclooxygenase mediated pathway of arachidonic acid metabolism; eicosanoid metabolic pathway; eicosanoid signaling pathway; eicosanoid signaling pathway via peroxisome proliferator-activated receptor gamma

This pathway is inspired by the Lipidmaps>Eicosanoids Pathway expended pathway display and extended with the top left side of Figure 1 from Dennis and Norris 2015.
Eicosanoids are a large group of compounds metabolised from arachidonic acid (AA), either via cyclooxygenases (COX) WP4347, lipooxygenases(LOX) WP4348, or cytochrome P450 monooxygenases (CYP) WP4349.
This pathway visualizes the first route, via COX, where additonal colours have been used to visualise which conversions are being performed by the same enzymes.
Green and orange boxes represent receptors, where the orange colour depicts peroxisome-proliferator activating receptors (PPARs) potentially activated by the eicosanoids.

Interactions:
- Glycerophospholipids => Arachidonic acid (catalysed by (PLA2G5, PLA2G6, PLA2G4A, PLA2G4B))
- Arachidonic acid => 15(R)-HETE (catalysed by (PTGS1, AAS); PMID 18761324)
- Arachidonic acid => 11-HETE (catalysed by (PTGS1, PTGS2), (PTGS1, AAS); PMID 18761324)
- Arachidonic acid => 15(S)-HETE (catalysed by (PTGS1, AAS); PMID 18761324)
- Arachidonic acid => PGG2 (catalysed by (PTGS1, PTGS2); Rhea 42597; EC:1.14.99.1)
- PGG2 => PGH2 (catalysed by (PTGS1, PTGS2); Rhea 42601; EC:1.14.99.1)
- PGH2 -> 12S-HHTrE (catalysed by TBXAS1)
- PGH2 -> TXA2 (catalysed by TBXAS1; PMID 26139350)
- PGH2 => PGI2 (catalysed by PTGIS; Rhea 23581; EC:5.3.99.4; PMID 26139350)
- PGH2 => PGD2 (catalysed by PTGDS)
- PGH2 => PGF2a (catalysed by PRXL2B; PMID 26139350)
- PGH2 => PGF2a (catalysed by AKR1B1)
- PGH2 => PGE2 (catalysed by PTGES; Rhea 12894; EC:5.3.99.3; PMID 26139350)
- TXA2 stimulates TBXA2R (PMID 26139350)
- TXA2 -> TXB2
- TXB2 -> 11-dehydro-TXB2 (catalysed by Txdh)
- PGI2 -> 6-keto-PGF1alpha
- PGI2 stimulates PPARD (PMID 26139350)
- PGI2 stimulates PTGIR (PMID 26139350)
- 6-keto-PGF1alpha -> 6-keto-PGE1
- PGD2 => 15-deoxy-delta-12-PGD2 (PMID 26139350)
- PGD2 => PGJ2
- PGD2 stimulates PTGDR (PMID 26139350)
- PGD2 stimulates PTGDR2 (PMID 26139350)
- PGD2 -> Dinor-PGD2 (catalysed by (ACOX1, ACOX2, ACOX3, ACAA1, EHHADH))
- PGD2 -> 15-keto-PGD2 (catalysed by HPGD)
- PGD2 -> 20-hydroxy-PGD2 (catalysed by (CYP4A11, CYP4A22, CYP4F12, CYP4F2))
- 15-deoxy-delta-12-PGD2 stimulates PPAR gamma (PPARG) (PMID 26139350)
- PGJ2 => delta-12-PGJ2
- delta-12-PGJ2 -> 15-deoxy-delta-12-PGJ2
- Dinor-PGD2 -> Tetranor-PGD2 (catalysed by (ACOX1, ACOX2, ACOX3, ACAA1, EHHADH))
- 15-keto-PGD2 -> 13,14-dihydro- 15-keto-PGD2 (catalysed by (PTGR1, PTGR2))
- PGF2a stimulates PTGFR (PMID 26139350)
- PGF2a -> 15-keto-PGF2a (catalysed by HPGD)
- PGF2a -> Dinor-PGF2a (catalysed by (ACOX1, ACOX2, ACOX3, ACAA1, EHHADH))
- PGF2a -> 20-hydroxy-PGF2a (catalysed by (CYP4A11, CYP4A22, CYP4F12, CYP4F2))
- 15-keto-PGF2a -> 13,14-dihydro- 15-keto-PGF2a
- Dinor-PGF2a -> Tetranor-PGF2a (catalysed by (ACOX1, ACOX2, ACOX3, ACAA1, EHHADH))
- PGE2 -> PGA2
- PGE2 -> Dinor-PGE2 (catalysed by (ACOX1, ACOX2, ACOX3, ACAA1, EHHADH))
- PGE2 -> 15-keto-PGE2 (catalysed by HPGD; PMID 26139350)
- PGE2 => 20-hydroxy-PGE2 (catalysed by (CYP4A11, CYP4A22, CYP4F12, CYP4F2); Rhea 52489)
- PGA2 -> 15-deoxy-PGA2
- PGA2 -> PGB2
- Dinor-PGE2 -> Tetranor-PGE2 (catalysed by (ACOX1, ACOX2, ACOX3, ACAA1, EHHADH))
- 15-keto-PGE2 stimulates PPAR gamma (PPARG) (PMID 26139350)
- 15-keto-PGE2 => 13,14-dihydro- 15-keto-PGE2 (catalysed by (PTGR1, PTGR2); Rhea 11914; EC:1.3.1.48)
- PTGES stimulates PRXL2B (PMID 26139350)
- PTGDS stimulates PRXL2B (PMID 26139350)

Genes and proteins (31): PTGIS, PLA2G5, PPARD, PLA2G6, PLA2G4A, PLA2G4B, PTGS1, PTGS2, PTGES, PTGDS, AKR1B1, TBXAS1, PTGR1, PTGR2, HPGD, CYP4A11, CYP4A22, CYP4F12, CYP4F2, ACOX1, ACOX2, ACOX3, ACAA1, EHHADH, PTGIR, PPARG, PRXL2B, PTGFR, PTGDR, PTGDR2, TBXA2R

Metabolites: Glycerophospholipids, Arachidonic acid, PGG2, PGH2, PGE2, PGF2a, PGD2, PGJ2, delta-12-PGJ2, 15-deoxy-delta-12-PGD2, 11-HETE, PGI2, 6-keto-PGF1alpha, 6-keto-PGE1, PGA2, PGB2, 15-deoxy-PGA2, Dinor-PGE2, Tetranor-PGE2, Dinor-PGF2a, Tetranor-PGF2a, Dinor-PGD2, Tetranor-PGD2, 20-hydroxy-PGE2, 20-hydroxy-PGF2a, 20-hydroxy-PGD2, 15-deoxy-delta-12-PGJ2, TXA2, TXB2, 11-dehydro-TXB2, 12S-HHTrE, 15-keto-PGE2, 15-keto-PGF2a, 15-keto-PGD2, 13,14-dihydro- 15-keto-PGE2, 13,14-dihydro- 15-keto-PGF2a, 13,14-dihydro- 15-keto-PGD2, 15(S)-HETE, 15(R)-HETE

Notes on components:
- PPARD: AKA Peroxisome proliferator-activated receptor delta
- PTGIR: AKA Prostacyclin receptor, prostaglandin I2 receptor or just IP [https://en.wikipedia.org/wiki/Prostacyclin_receptor]
- PPAR gamma (PPARG): AKA Peroxisome proliferator-activated receptor gamma
- PTGFR: AKA Prostaglandin F receptor (FP) [https://en.wikipedia.org/wiki/Prostaglandin_F_receptor]
- PTGDR: AKA Prostaglandin D2 receptor 1 (DP1) [https://en.wikipedia.org/wiki/Prostaglandin_DP1_receptor]
- PTGDR2: AKA Prostaglandin D2 receptor 2 (DP2 or CRTH2) [https://en.wikipedia.org/wiki/Prostaglandin_DP2_receptor]
- TBXA2R: AKA thromboxane receptor (TP) also known as the prostanoid TP receptor [https://en.wikipedia.org/wiki/Thromboxane_receptor]
Literature for components:
- PTGIS: PMID 26139350
- PPARD: PMID 26139350
- Arachidonic acid: PMID 18761324, 26139350
- PGE2: PMID 26139350
- PGF2a: PMID 26139350
- PGD2: PMID 26139350
- 15-deoxy-delta-12-PGD2: PMID 26139350
- PTGDS: PMID 26139350
- 11-HETE: PMID 18761324
- PGI2: PMID 26139350
- 20-hydroxy-PGE2: PMID 18761324
- TXA2: PMID 26139350
- TBXAS1: PMID 26139350
- 15-keto-PGE2: PMID 26139350
- HPGD: PMID 26139350
- PTGIR: PMID 26139350
- PPAR gamma (PPARG): PMID 26139350
- PRXL2B: PMID 26139350
- PTGFR: PMID 26139350
- PTGDR: PMID 26139350
- PTGDR2: PMID 26139350
- TBXA2R: PMID 26139350
- PTGS1: PMID 18761324
- 15(S)-HETE: PMID 18761324
- 15(R)-HETE: PMID 18761324
- AAS: PMID 18761324
References:
- Dennis EA et al. (2015) Eicosanoid storm in infection and inflammation. Nat Rev Immunol. PMID 26139350
- Dennis EA et al. (2010) A mouse macrophage lipidome. J Biol Chem. PMID 20923771
- Moreno JJ (2009) New aspects of the role of hydroxyeicosatetraenoicacids in cell growth and cancer development. Biochem Pharmacol. PMID 18761324